TGFBR2 mutation
KEGG variant 7048v1, Homo sapiens
Type: Loss of function
Gene: TGFBR2  TGF-beta receptor type-2 isoform B precursor

Variations:
mutation R528H; ClinVar: 12511; dbSNP: rs104893815; COSM: 33076
mutation D522N; ClinVar: 213936; dbSNP: rs863223854
mutation Y470D; ClinVar: 217016; dbSNP: rs863224935; COSM: 3392339

Networks:
TGFB signaling (cancer) (nt06218)
Colorectal cancer (nt06260)
TGFB signaling (nt06507)

Diseases:
Colorectal cancer (H00020)

References:
Grady WM et al. Mutational inactivation of transforming growth factor beta receptor type II in microsatellite stable colon cancers. Cancer Res 59:320-4 (1999) PMID:9927040
Markowitz S. TGF-beta receptors and DNA repair genes, coupled targets in a pathway of human colon carcinogenesis. Biochim Biophys Acta 1470:M13-20 (2000) PMID:10656986
